NELFA (Wolf-Hirschhorn syndrome candidate 2)
Signalling relations curated in SPIKE. Organism: Homo sapiens.

- Member of: NELF complex (complex)